PTGS1: pathway-derived functional interactions
Reactome functional interaction network. Organism: Homo sapiens.

PTGS1 is acted on by [expression control] JUN, JUNB, JUND, PPARA, TAL1, TP53.
PTGS1 is functionally linked, without direction, to [same complex] MPO.
PTGS1 is functionally linked, without direction, to [shared input] PTGS2.